# fdnGHI

Organism: Escherichia coli K-12 MG1655
Source: RegulonDB 14.5
Location: 1547401-1551991, forward strand
Promoter sequences: the transcription start is the capital letter

Genes in order:
1. fdnG (b1474): formate dehydrogenase N subunit α
2. fdnH (b1475): formate dehydrogenase N subunit β
3. fdnI (b1476): formate dehydrogenase N subunit γ

Transcription units:
- fdnG, fdnH, fdnI, from promoter fdnGp (sigma70), start -29 from fdnG, sequence agatgttctttttgatttcgcgcaaaaagattcagaattttactgttagtttcctcgcgcAgtaatacccctgaaaaaaga; activated by NarL-phosphorylated, FNR; repressed by NarP-phosphorylated, FNR. Unrated evidence, PMID 1629153, 1834669, 8057356, 24531660, 32571968, 8501030, 12923080, 40049517.
